MNXR155957: DM tca3s(c)

Reaction: Taurocholic acid 3-sulfate (MNXM1137664) [side 1] = Taurocholic acid 3-sulfate (MNXM1137664) [side 2]
Mass and charge balanced. Transport between compartments.
Compounds:
- Taurocholic acid 3-sulfate (MNXM1137664; chebi:166740), C26H45NO10S2, charge 0, SMILES C[C@H](CCC(=O)NCCS(=O)(=O)O)[C@H]1CC[C@H]2[C@@H]3[C@H](O)C[C@@H]4C[C@H](OS(=O)(=O)O)CC[C@]4(C)[C@H]3C[C@H](O)[C@]12C

The same reaction in each source database:
- BiGG DM_tca3s_c (DM tca3s(c)): Taurocholic acid 3-sulfate [model boundary] = Taurocholic acid 3-sulfate [cytosol]
- BiGG EX_tca3s_e (EX tca3s(e)): Taurocholic acid 3-sulfate [model boundary] = Taurocholic acid 3-sulfate [extracellular]
